Left side:
- a 2-acyl-6-[alpha-D-mannosyl-(1->6)-alpha-D-mannosyl-(1->4)-alpha-D-glucosaminyl]-1-(1-radyl,2-acyl-sn-glycero-3-phospho)-1D-myo-inositol [2-acyl-6-[α-D-mannosyl-(1→6)-α-D-mannosyl-(1→4)-α-D-glucosaminyl]-1-(1-radyl,2-acyl-sn-glycero-3-phospho)-1D-myo-inositol zwitterion]: CHEBI:144028; formula C29H47NO27PR3, charge 0; SMILES [1*]OC[C@@H](COP(=O)([O-])O[C@@H]1[C@H](OC([3*])=O)[C@H](O)[C@@H](O)[C@H](O)[C@H]1O[C@H]1O[C@H](CO)[C@@H](O[C@H]2O[C@H](CO[C@H]3O[C@H](CO)[C@@H](O)[C@H](O)[C@@H]3O)[C@@H](O)[C@H](O)[C@@H]2O)[C@H](O)[C@H]1[NH3+])OC([2*])=O
- a 1,2-diacyl-sn-glycero-3-phosphoethanolamine [1,2-diacyl-sn-glycero-3-phosphoethanolamine zwitterion]: CHEBI:64612; formula C7H12NO8PR2, charge 0; SMILES [1*]C(=O)OC[C@H](COP(=O)([O-])OCC[NH3+])OC([2*])=O
Right side:
- a 2-acyl-6-[alpha-D-mannosyl-(1->6)-2-phosphoethanolamine-alpha-D-mannosyl-(1->4)-alpha-D-glucosaminyl]-1-(1-radyl,2-acyl-sn-glycero-3-phospho)-1D-myo-inositol [2-acyl-6-[α-D-mannosyl-(1→6)-2-phosphoethanolamine-α-D-mannosyl-(1→4)-α-D-glucosaminyl]-1-(1-radyl,2-acyl-sn-glycero-3-phospho)-1D-myo-inositol zwitterion]: CHEBI:144036; formula C31H53N2O30P2R3, charge 0; SMILES [1*]OC[C@@H](COP(=O)([O-])O[C@@H]1[C@H](OC([3*])=O)[C@H](O)[C@@H](O)[C@H](O)[C@H]1O[C@H]1O[C@H](CO)[C@@H](O[C@H]2O[C@H](CO[C@H]3O[C@H](CO)[C@@H](O)[C@H](O)[C@@H]3O)[C@@H](O)[C@H](O)[C@@H]2OP(=O)([O-])OCC[NH3+])[C@H](O)[C@H]1[NH3+])OC([2*])=O
- a 1,2-diacyl-sn-glycerol [1,2-diacyl-sn-glycerol]: CHEBI:17815; formula C5H6O5R2, charge 0; SMILES [1*]C(=O)OC[C@H](CO)OC([2*])=O
Reaction SMILES (left to right): [1*]OC[C@@H](COP(=O)([O-])O[C@@H]1[C@H](OC([3*])=O)[C@H](O)[C@@H](O)[C@H](O)[C@H]1O[C@H]1O[C@H](CO)[C@@H](O[C@H]2O[C@H](CO[C@H]3O[C@H](CO)[C@@H](O)[C@H](O)[C@@H]3O)[C@@H](O)[C@H](O)[C@@H]2O)[C@H](O)[C@H]1[NH3+])OC([2*])=O.[1*]C(=O)OC[C@H](COP(=O)([O-])OCC[NH3+])OC([2*])=O>>[1*]OC[C@@H](COP(=O)([O-])O[C@@H]1[C@H](OC([3*])=O)[C@H](O)[C@@H](O)[C@H](O)[C@H]1O[C@H]1O[C@H](CO)[C@@H](O[C@H]2O[C@H](CO[C@H]3O[C@H](CO)[C@@H](O)[C@H](O)[C@@H]3O)[C@@H](O)[C@H](O)[C@@H]2OP(=O)([O-])OCC[NH3+])[C@H](O)[C@H]1[NH3+])OC([2*])=O.[1*]C(=O)OC[C@H](CO)OC([2*])=O
Status: preliminary, chemically balanced.

Enzymes curated in Swiss-Prot (2 proteins, 2 organisms):
- Homo sapiens (Human): PIGN, GPI ethanolamine phosphate transferase 1 (O95427; physiological direction left-to-right; by similarity)
- Mus musculus (Mouse): Pign, GPI ethanolamine phosphate transferase 1 (Q9R1S3; physiological direction left-to-right; curator inference; PMID:10574991)

Literature: PMID:10574991

These participants make up RHEA:83767: a 2-acyl-6-[alpha-D-mannosyl-(1->6)-alpha-D-mannosyl-(1->4)-alpha-D-glucosaminyl]-1-(1-radyl,2-acyl-sn-glycero-3-phospho)-1D-myo-inositol + a 1,2-diacyl-sn-glycero-3-phosphoethanolamine = a 2-acyl-6-[alpha-D-mannosyl-(1->6)-2-phosphoethanolamine-alpha-D-mannosyl-(1->4)-alpha-D-glucosaminyl]-1-(1-radyl,2-acyl-sn-glycero-3-phospho)-1D-myo-inositol + a 1,2-diacyl-sn-glycerol
Comment: Indirect evidence by complementation studies
